Organism: Homo sapiens

Regulation collected from pathway and interaction resources:
1. Binding partners, no direction known: CCDC85B [HPRD, InnateDB; PMID 16189514]; RINT1 [HINT, HuRI, IntAct; PMID 33961781, 32296183]

Intercellular roles and location: intracellular

Target: C19orf25
Identifier: Q9UFG5
Protein name: UPF0449 protein C19orf25